Candidate Homo sapiens genes, from OCR of the figure and alias matching: JAK1, IRF9, STAT2, VV, TYK2
Candidate Mus musculus genes, from OCR of the figure and alias matching: Jak1, Irf9, Stat2, Tyk2

Caption: The Interferon type I and III canonical signaling pathway. (1) Type I and III IFNs (e.g., IFN-α, IFN-β, IFN-λ) released from virus-infected cells bind to their receptors (e.g., IFNA/LR) on neighboring cells, leading to the dimerization of receptors and activation of JAK1 and TYK2. (2) The activated JAK1 and TYK2 phosphorylate the tyrosine residue of the IFN receptor which recruits various members of the STAT family as STAT 1 and STAT2. Also, JAK1 and TYK2 add phosphorus to recruit STATs and activate them. (3) Following separation from the receptor, STAT1/STAT2 dimer interacts with IRF9. (4) The STAT1/STAT2/IRF9 complex moves to the nucleus. (5) Placement of the complex on its promoter on the gene leads to the robust expression of many classical IFN-stimulated genes (ISGs, such as ISG15, MxA, IFITM, etc.), which exert an antiviral role to restrict viral replication and spreading (). SARS-CoV-2 inhibits IFN production and response through a variety of methods. As a result, target cells close to the original infection fail to receive essential and protective IFN signals, allowing the virus to propagate. The ORF3a can inhibit type III IFN receptors. The structural proteins of SARS-CoV-2, N, and M, and nonstructural proteins such as NSP1, NSP6, NSP13, ORF3a, and ORF7b quench IFN signaling by inhibition of STAT1 phosphorylation. (c) The phosphorylation of STAT2 in COVID-19 is repressed by N, NSP6, NSP13, ORF7a, and ORF7b proteins. (d) The translocation of the STAT1/STAT2/IRF9 into the nucleus is inhibited by N and ORF6 proteins which attenuate the transcription of the interferon-stimulated gene (, , ). IFN, Interferon; ISG, Interferon Stimulated Gene; STAT, Signal Transducer and activator of Transcription; IRF9, Interferon Regulatory Factor 9; TYK2, Tyrosine Kinase 2; JAK, Janus Kinase; MxA, Myxovirus Resistance Gene A; IFITM, Interferon Induced Transmembrane; OFR, Open Reading Frame; NSP, None Structural Protein.
Paper: COVID-19 and the potential of Janus family kinase (JAK) pathway inhibition: A novel treatment strategy. Mansoor Khaledi, et al. Front Med (Lausanne). 2022;9:961027. PMC9469902, F3
Pathway figure: COVID-19 and the potential of Janus family kinase (JAK) pathway inhibition: A novel treatment strategy
